MNXR102342: Palmitoleoyl acyltransferase to penta-acyl KDO2 lipid A

Reaction: KDO2-(lauroyl)-lipid4 (MNXM147491) + Cis-hexadec-9-enoyl-[acyl-carrier protein] (n-C16:1) (MNXM89949) = KDO2-(lauroyl)-(hexadecenoic)-lipid4 (MNXM148296) + acyl carrier protein
Not balanced or not checked.
Compounds:
- KDO2-(lauroyl)-lipid4 (MNXM147491; biggM:laur_kdo2lipid4)
- Cis-hexadec-9-enoyl-[acyl-carrier protein] (n-C16:1) (MNXM89949; biggM:hdeACP), C27H49N2O8PS*, charge -1, SMILES [*]OP(=O)([O-])OCC(C)(C)C(O)C(=O)NCCC(=O)NCCSC(=O)CCCCCCCC=CCCCCCC
- KDO2-(lauroyl)-(hexadecenoic)-lipid4 (MNXM148296; biggM:laur_hde_kdo2lipid4)
- acyl carrier protein (named as in the source reaction)

The same reaction in each source database:
- BiGG PALMITTRANS (Palmitoleoyl acyltransferase to penta-acyl KDO2 lipid A): Acyl carrier protein + KDO2-(lauroyl)-(hexadecenoic)-lipid4 = Cis-hexadec-9-enoyl-[acyl-carrier protein] (n-C16:1) + KDO2-(lauroyl)-lipid4
